Relations of Homo sapiens FAM209A in Comparative Toxicogenomics Database, through Pathway Commons

FAM209A is affected by aristolochic acid A [PMID 33212167]; cisplatin [PMID 27392435]; quercetin [PMID 21632981]; silicon dioxide [PMID 23806026]; versicolorin A [PMID 32106047].